MNXR168916: reaction in the MetaNetX namespace

Reaction: (9Z,12Z,15Z)-octadecatrienoyl-CoA + cholesterol = (9Z,12Z,15Z-octadecatrienoyl)-cholesterol + CoA
Mass and charge balanced.
Compounds:
- (9Z,12Z,15Z)-octadecatrienoyl-CoA (MNXM1104785; chebi:74034), C39H60N7O17P3S, charge -4, SMILES CC/C=C\C/C=C\C/C=C\CCCCCCCC(=O)SCCNC(=O)CCNC(=O)[C@H](O)C(C)(C)COP(=O)([O-])OP(=O)([O-])OC[C@H]1O[C@@H](N2C=NC3=C2N=CN=C3N)[C@H](O)[C@@H]1OP(=O)([O-])[O-]
- cholesterol (MNXM726122; chebi:16113), C27H46O, charge 0, SMILES CC(C)CCC[C@@H](C)[C@H]1CC[C@H]2[C@@H]3CC=C4C[C@@H](O)CC[C@]4(C)[C@H]3CC[C@]12C
- (9Z,12Z,15Z-octadecatrienoyl)-cholesterol (MNXM164674; chebi:84341), C45H74O2, charge 0, SMILES CC/C=C\C/C=C\C/C=C\CCCCCCCC(=O)O[C@H]1CC[C@@]2(C)C(=CC[C@H]3[C@@H]4CC[C@H]([C@H](C)CCCC(C)C)[C@@]4(C)CC[C@@H]32)C1
- CoA (MNXM727276; chebi:57287), C21H32N7O16P3S, charge -4, SMILES CC(C)(COP(=O)([O-])OP(=O)([O-])OC[C@H]1O[C@@H](N2C=NC3=C2N=CN=C3N)[C@H](O)[C@@H]1OP(=O)([O-])[O-])[C@@H](O)C(=O)NCCC(=O)NCCS

The same reaction in each source database:
- Rhea 46620: (9Z,12Z,15Z)-octadecatrienoyl-CoA + cholesterol = (9Z,12Z,15Z-octadecatrienoyl)-cholesterol + CoA
